Caption: Schematic representation of the poxvirus life cycle and the autophagy pathway. The depiction of the viral life cycle is adapted from Chapter 16 of Fields Virology (Moss and Smith, 2021)
Paper: Emerging interplays between poxviruses and autophagy. Yongge Li, et al. Front Cell Infect Microbiol. 2025;15(NA). PMC12420246, F1
Pathway figure: Poxvirus life cycle and the autophagy pathway
